tpo signaling pathway

Organism: Homo sapiens
Source: BioCarta (as imported by the Pathway Interaction Database) tpopathway

Steps (the source gives no order; links and order are inferred where one step's product is used by another):

Step 1: Complex assembly
Reaction: 2 TPO R (MPL) + 2 THPO [extracellular region] => TPO/TPO/TPO R/TPO R
Where:
  TPO/TPO/TPO R/TPO R = complex of 2 THPO, 2 TPO R (MPL)
Leads to: step 14, step 15, step 2, step 19, step 27, step 23, step 28

Step 2
Reaction: SHC/GRB2/SOS-1 => SHC/GRB2/SOS-1 {active}
Enzyme or catalyst: TPO/TPO/TPO R/TPO R
Where:
  SHC/GRB2/SOS-1 = complex of GRB2, SHC (SHC1), Sos1
  SHC/GRB2/SOS-1 {active} = complex of GRB2, SHC (SHC1), Sos1
Leads to: step 3

Step 3
Reaction: RAS (HRAS) + gtp => RAS (HRAS) {active} + guanosine diphosphate
Enzyme or catalyst: SHC/GRB2/SOS-1 {active}
Leads to: step 4, step 5

Step 4
Reaction: RAS (HRAS) {active} + guanosine diphosphate => RAS (HRAS) + gtp
Enzyme or catalyst: RASGAP (RASA1) {active}
Leads to: step 3

Step 5
Reaction: RAF1 => RAF1 {active}
Enzyme or catalyst: RAS (HRAS) {active}
Leads to: step 6

Step 6
Reaction: MEK1 (MAP2K1) => MEK1 (MAP2K1) {active}
Enzyme or catalyst: RAF1 {active}
Leads to: step 7

Step 7
Reaction: ERK1 (MAPK3) => ERK1 (MAPK3) {active} [cytoplasm]
Enzyme or catalyst: MEK1 (MAP2K1) {active}
Leads to: step 8

Step 8: Transport
Reaction: ERK1 (MAPK3) {active} [cytoplasm] => ERK1 (MAPK3) {active} [nucleus]
Leads to: step 9, step 11

Step 9
Reaction: ELK-1 (ELK1) => ELK-1 (ELK1) {active}
Takes place in: nucleus
Enzyme or catalyst: ERK1 (MAPK3) {active}
Leads to: step 10

Step 10
Reaction: c-FOS => c-FOS {active}
Takes place in: nucleus
Enzyme or catalyst: ELK-1 (ELK1) {active}
Leads to: step 12

Step 11
Reaction: c-JUN => c-JUN {active}
Takes place in: nucleus
Enzyme or catalyst: ERK1 (MAPK3) {active}
Negative regulators: CK-II (CSNK2A1)
Leads to: step 12

Step 12: Complex assembly
Reaction: c-FOS {active} + c-JUN {active} => AP-1 {active}
Takes place in: nucleus
Where:
  AP-1 {active} = complex of c-FOS, c-JUN
Leads to: step 13

Step 13: Gene expression
Activators (+): AP-1 {active} [nucleus]

Step 14
Reaction: STAT3 => STAT3 {active}
Enzyme or catalyst: TPO/TPO/TPO R/TPO R
Leads to: step 20

Step 15
Reaction: PLC-gamma (PLCG1) => PLC-gamma (PLCG1) {active}
Enzyme or catalyst: TPO/TPO/TPO R/TPO R
Leads to: step 16

Step 16
Reaction: PIP2 => IP3 + DAG
Enzyme or catalyst: PLC-gamma (PLCG1) {active}
Leads to: step 18, step 17

Step 17: Transport
Reaction: calcium => calcium [cytoplasm]
Enzyme or catalyst: IP3
Leads to: step 18

Step 18
Reaction: PKC => PKC {active}
Enzyme or catalyst: calcium [cytoplasm] | DAG
Where:
  PKC = any of PKC-alpha (PRKCA), PKC-beta (PRKCB)
  PKC {active} = any of PKC-alpha (PRKCA), PKC-beta (PRKCB)

Step 19
Reaction: STAT1 => STAT1 {active}
Enzyme or catalyst: TPO/TPO/TPO R/TPO R
Leads to: step 20

Step 20: Complex assembly
Reaction: STAT3 {active} + STAT1 {active} => STAT1/STAT3 {active} [cytoplasm]
Where:
  STAT1/STAT3 {active} = complex of STAT3, STAT1
Leads to: step 21

Step 21: Transport
Reaction: STAT1/STAT3 {active} [cytoplasm] => STAT1/STAT3 {active} [nucleus]
Leads to: step 22

Step 22: Gene expression
Activators (+): STAT1/STAT3 {active} [nucleus]

Step 23
Reaction: STAT5 => STAT5 {active}
Enzyme or catalyst: TPO/TPO/TPO R/TPO R
Where:
  STAT5 = any of Stat5a, Stat5b
  STAT5 {active} = any of Stat5a, Stat5b
Leads to: step 24

Step 24: Complex assembly
Reaction: 2 STAT5 {active} => STAT5/STAT5 {active, form 2} [cytoplasm]
Where:
  STAT5/STAT5 {active, form 2} = complex of 2 STAT5
Leads to: step 25

Step 25: Transport
Reaction: STAT5/STAT5 {active, form 2} [cytoplasm] => STAT5/STAT5 {active, form 2} [nucleus]
Leads to: step 26

Step 26: Gene expression
Activators (+): STAT5/STAT5 {active, form 2} [nucleus]

Step 27
Reaction: JAK2 => JAK2 {active}
Enzyme or catalyst: TPO/TPO/TPO R/TPO R

Step 28
Reaction: PI3K => PI3K {active}
Enzyme or catalyst: TPO/TPO/TPO R/TPO R
Where:
  PI3K = complex of PI3K regulatory subunit polypeptide 1 (PIK3R1), phosphatidylinositol-4,5-bisphosphate 3-kinase (PIK3CA)
  PI3K {active} = complex of PI3K regulatory subunit polypeptide 1 (PIK3R1), phosphatidylinositol-4,5-bisphosphate 3-kinase (PIK3CA)

Genes (24): CSNK2A1, ELK1, FOS, GRB2, HRAS, JAK2, JUN, MAP2K1, MAPK3, MPL, PIK3CA, PIK3R1, PLCG1, PRKCA, PRKCB, RAF1, RASA1, SHC1, SOS1, STAT1, STAT3, STAT5A, STAT5B, THPO